A KEGG ortholog group

Functional classification:
  KEGG Orthology (KO) > Brite Hierarchies > Protein families: genetic information processing > Chromosome and associated proteins
  Chromosome and associated proteins > Eukaryotic type > Histone modification proteins > HMT complexes > COMPASS/SET1 complex (yeast)

The ortholog described above: COMPASS component BRE2
KEGG ortholog K14967
Symbol: BRE2, CPS60

Genes in model organisms:
  Saccharomyces cerevisiae (budding yeast): BRE2
  Schizosaccharomyces pombe (fission yeast): ash2

References:
  South PF et al. A conserved interaction between the SDI domain of Bre2 and the Dpy-30 domain of Sdc1 is required for histone methylation and gene expression. J Biol Chem 285:595-607 (2010) doi:10.1074/jbc.M109.042697
  Krogan NJ et al. COMPASS, a histone H3 (Lysine 4) methyltransferase required for telomeric silencing of gene expression. J Biol Chem 277:10753-5 (2002) doi:10.1074/jbc.C200023200
